DNMT3L-AS1 (Homo sapiens): relations recorded in Comparative Toxicogenomics Database
This database curates links between chemicals and genes. Its gene-to-gene pairs are inferred by rule, often only because both genes are linked to the same chemical, so the cited papers may not show a direct effect.

DNMT3L-AS1 controls expression of DNMT3L [PMID 33656867]; ICOSLG [PMID 33656867].
DNMT3L-AS1 is affected by hydroxyl [PMID 33656867]; ozone [PMID 33656867].